PCGF6: pathway-derived functional interactions
Reactome functional interaction network. Organism: Homo sapiens.

- PCGF6 is functionally linked, without direction, to [same complex, shared input] CBX3, E2F6, EHMT1, EHMT2, L3MBTL2, MAX, MGA, RING1, RNF2, TFDP1.
- PCGF6 is functionally linked, without direction, to [same complex] RYBP, YAF2.